ifenprodil
Homo sapiens, Comparative Toxicogenomics Database, MeSH C010739

Ifenprodil results in decreased activity of protein:
- KCNH2 (PMID 17460149)

Interactions in context:
- SM 21 promotes the reaction [ifenprodil results in decreased activity of KCNH2 protein] (PMID 17460149)

Effects on cell and tissue processes:
- ifenprodil inhibits the reaction [Spermine results in increased cell death], in Cerebral Cortex, Neurons, Cells, Cultured (PMID 17941054)
